Organism: Pseudomonas syringae pv. tomato (strain ATCC BAA-871 / DC3000)

Sub-pathway: D-ribose 5-phosphate from D-ribulose 5-phosphate (non-oxidative stage)
Step 1 of 1: Ribose-5-phosphate isomerase A, gene rpiA (PSPTO_5289), UniProt Q87UK7, EC 5.3.1.6
  aldehydo-D-ribose 5-phosphate = D-ribulose 5-phosphate [RHEA:14657]
  Evidence for the pathway: by sequence model

Sub-pathway: D-glyceraldehyde 3-phosphate and beta-D-fructose 6-phosphate from D-ribose 5-phosphate and D-xylulose 5-phosphate (non-oxidative stage)
Step 2 of 3: Transaldolase, gene tal (PSPTO_2119), UniProt Q884H4, EC 2.2.1.2
  D-sedoheptulose 7-phosphate + D-glyceraldehyde 3-phosphate = D-erythrose 4-phosphate + beta-D-fructose 6-phosphate [RHEA:17053]
  Location: Cytoplasm
  Evidence for the pathway: by sequence model

Pathway: pentose phosphate pathway (carbohydrate degradation) in Pseudomonas syringae pv. tomato (strain ATCC BAA-871 / DC3000).
